Ncoa2: innate immunity interactions
Curated in InnateDB. Organism: Mus musculus.

VDR physically associates with Ncoa2 (physical association). pull down, PMID 11514567
VDR physically associates with Ncoa2 (physical association). transcriptional complementation assay, PMID 9920895